Relations of Homo sapiens PCK1 in PhosphoSitePlus, through Pathway Commons

PCK1 controls phosphorylation of INSIG1 [PMID 32322062, 33842305]; INSIG2 [PMID 32322062, 33842305].
PCK1 has its phosphorylation controlled by AKT1 [PMID 30193097, 32322062, 33842305].